Malonyl-CoA biosynthesis in Pedobacter heparinus (strain ATCC 13125 / DSM 2366 / CIP 104194 / JCM 7457 / NBRC 12017 / NCIMB 9290 / NRRL B-14731 / HIM 762-3)

Class: Lipid metabolism

Sub-pathway: malonyl-CoA from acetyl-CoA
Step 1 of 1: Acetyl-coenzyme A carboxylase carboxyl transferase subunit beta, gene accD (Phep_1414), UniProt C6XT67, EC 2.1.3.15
  N(6)-carboxybiotinyl-L-lysyl-[protein] + acetyl-CoA = N(6)-biotinyl-L-lysyl-[protein] + malonyl-CoA [RHEA:54728]
  Cofactors: Zn(2+)
  Location: Cytoplasm
  Evidence for the pathway: by sequence model
